Possible Homo sapiens genes, matched automatically to the figure's text: DLD, COX15, SCPEP1, MYH8, TNNI3, NDUFS3, MYH13, LGALS1, PROX2, MYC, ADAMTS9, H1-1, ZNF71, MFHAS1, ERBB2, OXCT1, KRT9, SRP19, SUSD2, UQCR10

Caption: The network analysis of proteomics using IPA. The top list of several pathways by this enrichment analysis are highlighted, such as NF-κB, TGF-β and P38-MAPK signalling pathways demonstrate to play an important role in the mechanical signalling during heart failure, Besides, several metabolism disease pathways, including Growth Hormone and PRDX6 pathway, are also highlighted. Meanwhile, functional modules related to cell differentiation and proliferation, as well as apoptosis (caspases) are centred in the interaction network including only experimentally validated targets. Moreover, some important modulators in immune/inflammatory response, cardiovascular development or angiogenesis, including TTR, ANGPT2 and FABP can also be found in the interaction map. The arrows represent the regulation between two proteins.
Paper: Proteomic analysis of metabolic, cytoskeletal and stress response proteins in human heart failure. Weiming Li, et al. J Cell Mol Med. 2012 Jan;16(1):59-71. PMC3823093, F4
Pathway figure: Network analysis of proteomics using IPA
